Candidate Homo sapiens genes, from OCR of the figure and alias matching: TRAF6, TAB1, TAB2, IL36A, IL36B, MYD88, TH

Caption: IL-36R signalling: IL-36 agonists bind to the IL-36R, with activation promoting the formation of the IL-36R:IL-1RAcP complexes. IL-36Ra and IL-38 prevents IL-36R signalling by inhibiting IL-36:IL-1RAcP heterodimerisation. IL-36R:IL-1RAcP complexes induce TIR activation and MyD88 recruitment. The IL-36 signalling pathway occurs through the classical MyD88–IRAK–TRAF–TAK–TAB pathway. Phosphorylated TAK1 promotes MAPK and NF-κB signalling by inducing MAPK kinase and IKK activation. IKK phosphorylates IκB, thus releasing NF-κB while the MAPK kinase activates p38 MAPK, ERK1/2, and AP-1 proteins. NF-κB and AP-1 proteins undergo nuclear translocation and promote the transcription of inflammatory genes. IL-36 signalling promotes DC maturation, Th cell polarisation and anti-tumorigenic responses. Image created with BioRender.com
Paper: IL-36 cytokines in inflammatory and malignant diseases: not the new kid on the block anymore. James Byrne, et al. Cell Mol Life Sci. 2021;78(17-18):6215-6227. PMC8429149, F1
Pathway figure: IL-36 cytokines in inflammatory and malignant diseases: not the new kid on the block anymore
